Host-mediated modulation of intestinal microbiota composition enabled by nos2a and nos2b Drer
GO-CAM causal activity model. Organism: Danio rerio.

Activities:
1. activity of nos2a [genetic interaction: PMID 38927252]
   is causally upstream of or within host-mediated modulation of intestinal microbiota composition [genetic interaction: PMID 38927252]
2. activity of nos2b [genetic interaction: PMID 38927252]
   is causally upstream of or within host-mediated modulation of intestinal microbiota composition [genetic interaction: PMID 38927252]

Gene products: nos2a, nos2b